CD79A: pathway-derived functional interactions
Reactome functional interaction network. Organism: Homo sapiens.

- CD79A acts on [activation, inhibition] CSK.
- CD79A acts on [activation, same complex, same reaction, shared input] CD22.
- CD79A acts on [activation, same reaction] CD19, PIK3CA, PIK3R1, VAV2.
- CD79A acts on [activation] DAPP1, DOK1, MTOR, PTEN, RPS6KB1, SHC1.
- CD79A acts on and is acted on by [activation, catalysis, same complex, shared input] GRB2, SOS1.
- CD79A acts on and is acted on by [activation] RASA1.
- CD79A acts on and is acted on by [catalysis, same complex, shared input] BLNK, BTK, CD79B, IGHD, IGHM, IGHV, IGHV1-2, IGHV1-46, IGHV1-69, IGHV2-5, IGHV2-70, IGHV3-11, IGHV3-13, IGHV3-23, IGHV3-30, IGHV3-33, IGHV3-48, IGHV3-53, IGHV3-7, IGHV3-9, IGHV4-34, IGHV4-39, IGHV4-59, IGHV7-81, IGKC, IGKV1-12, IGKV1-16, IGKV1-17, IGKV1-33, IGKV1-39, IGKV1-5, IGKV1D-12, IGKV1D-16, IGKV2-29, IGKV2-30, IGKV2D-28, IGKV2D-30, IGKV2D-40, IGKV3-11, IGKV3-15, IGKV3-20, IGKV3D-20, IGKV4-1, IGKV5-2, IGLC1, IGLC2, IGLC3, IGLC6, IGLC7, IGLV, IGLV1-40, IGLV1-44, IGLV1-47, IGLV1-51, IGLV2-11, IGLV2-14, IGLV2-23, IGLV2-8, IGLV3-1, IGLV3-19, IGLV3-21, IGLV3-25, IGLV3-27, IGLV6-57, IGLV7-43, NCK1, PLCG2, SH3KBP1, VAV1.
- CD79A acts on and is inhibited (-) by [activation, inhibition] INPP5D.
- CD79A inhibits (-) and is acted on by [catalysis, inhibition, same complex, shared input] LYN.
- CD79A inhibits (-) and is acted on by [catalysis, inhibition] BLK, FYN.
- CD79A is acted on by [activation] PTPRC.
- CD79A is acted on by [catalysis, inhibition, same complex, shared input] SYK.
- CD79A is acted on by [expression control] EP300, ETS1, IRF4, NFKB1, PAX5, POLR3A, POU2F1, POU2F2, WRNIP1.
- CD79A is functionally linked, without direction, to [same complex, same reaction, shared input] JAK2.
- CD79A is functionally linked, without direction, to [same complex, shared input] BASH, CD72, FCGR2B.
- CD79A is functionally linked, without direction, to [same complex] BCR/ABL FUSION.
- CD79A is inhibited by (-) [inhibition, same complex, same reaction, shared input] PTPN6.
- CD79A is inhibited by (-) [inhibition] IBTK, PAG1, SH3BP5.